Organism: Mus musculus
Assembly: Heterotrimer.

Components:
1. Col5a1 (Collagen alpha-1(V) chain, UniProt O88207), 2 copies
2. Col5a2 (Collagen alpha-2(V) chain, UniProt Q3U962), 1 copy

Evidence: biological system reconstruction evidence based on orthology evidence used in manual assertion (ECO:0005544)
References: PMID 1916105, PMID 17876790, PMID 29853175

Complex: Collagen type V trimer variant 1
Complex Portal accession: CPX-2962
Also called: Type V collagen variant 1

Form the fibrils of tendon, ligaments and bones, also present in skin. In bones the fibrils are mineralized with calcium hydroxyapatite.

Properties: Triple-helices consisting of about 1000 amino acids per chain forming a coiled coil structure. Each polypeptide forms a left-handed helix in which every third residue, glycine, comes into the centre of the superhelix. Propeptides (telopeptides) at both ends of the molecular precursor undergo highly complex fibrillogenesis but a significant globular region remains uncleaved. Type V collagens are located within heterotypic fibrils and might actually constitute the core of fibrils.

Gene Ontology: collagen type V trimer (GO:0005588); collagen fibril organization (GO:0030199); extracellular matrix structural constituent (GO:0005201)